A drug

Properties
Formula: C18H19IN6O4
Exact mass: 510.0513
Mol weight: 510.29

Efficacy
Anti-inflammatory, Adenosine A3 receptor agonist

Targets
ADORA3

Pathways of the targets
cGMP-PKG signaling pathway (hsa04022)
Neuroactive ligand-receptor interaction (hsa04080)

The drug described above: Piclidenoson (USAN/INN)
KEGG drug D10971

Classification
Target-based classification of drugs > G Protein-coupled receptors > Rhodopsin family > Adenosine > ADORA3

Comment
Treatment of dry eye, psoriasis, glaucoma, rheumatoid arthritis and osteoarthritis of the knee

Cross-references
CAS: 152918-18-8
PubChem: 342581819
PDB-CCD: Q8L[PDBj]
